GPD1L: innate immunity interactions
Curated in InnateDB. Organism: Homo sapiens.

GPD1L interacts with CEBPD (physical association; GPD1L dna). chromatin immunoprecipitation array, keratinocyte, breast, PMID 21072181